Organism: Homo sapiens
Source: Phosphatome, subfamily

Members (4):
- DUSP1, DUSP2, DUSP4, DUSP5

Category: DSP1